One subsystem of iAM_Pb448, a genome-scale metabolic model of Plasmodium berghei: 3 reactions and 1 gene.
The model file names no subsystems; reactions are grouped by the subsystem or pathway that their identifiers have in BiGG, VMH, KEGG or MetaCyc, so a group may be only a fragment of its pathway.

1. Protoporphyrinogen IX mitochondrial transport
   Protoporphyrinogen IX [cytosol] <=> Protoporphyrinogen IX [mitochondria]

2. Ferrochelatase  mitochondrial, EC 4.99.1.1
   Fe2+ + Protoporphyrin => 2 H+ + Protoheme  (mitochondria)
   Genes: PBANKA_114070

3. 5 Aminolevulinate mitochondrial transport
   5-Amino-4-oxopentanoate [cytosol] <=> 5-Amino-4-oxopentanoate [mitochondria]

Subsystem: Heme Biosynthesis